Organism: Desulfitobacterium hafniense (strain DSM 10664 / DCB-2)

Member: 7-cyano-7-deazaguanine synthase, gene queC (Dhaf_3217), UniProt B8G1I4, EC 6.3.4.20
  7-carboxy-7-carbaguanine + NH4(+) + 2 ATP => 7-cyano-7-carbaguanine + 2 AMP + 2 diphosphate + 2 H(+) [RHEA:27982]
  7-carboxy-7-carbaguanine + ATP + H(+) => 7-carboxyadenylyl-7-carbaguanine + diphosphate [RHEA:85175]
  7-carboxyadenylyl-7-carbaguanine + NH4(+) => 7-amido-7-carbaguanine + AMP + 2 H(+) [RHEA:85179]
  7-amido-7-carbaguanine + ATP => 7-iminomethyladenylyl-7-carbaguanine + diphosphate [RHEA:85183]
  7-iminomethyladenylyl-7-carbaguanine => 7-cyano-7-carbaguanine + AMP + H(+) [RHEA:85187]
  Cofactors: Zn(2+)
  Evidence for the pathway: by sequence model

Pathway: 7-cyano-7-deazaguanine biosynthesis (purine metabolism) in Desulfitobacterium hafniense (strain DSM 10664 / DCB-2).
